Protein: ACTB (actin beta)
Species: Homo sapiens
Database: PhosphoSitePlus regulatory sites
Protein type: Cytoskeletal; Motility/polarity/chemotaxis
UniProt: P60709

Modified sites with a known effect (10):
- K50 acetylation: VMVGMGQkDSYVGDE | domain Actin | function: molecular association, regulation | protein binding: CAP2 (induced); INF2 (induced) | note: acetyl-mimetic actin mutants inhibit INF2-mediated actin polimerization, CAP/Ac-actin binds INF2-DAD | PMID 31871199
- K61 acetylation: VGDEAQSkRGILTLK | domain Actin | function: molecular association, regulation | protein binding: CAP2 (induced); INF2 (induced) | note: acetyl-mimetic actin mutants inhibit INF2-mediated actin polimerization, CAP/Ac-actin binds INF2-DAD | PMID 31871199
- K68 trimethylation: KRGILTLkYPIEHGI | domain Actin | process: cell motility, induced; cytoskeletal reorganization | PMID 33008892
- K68 sumoylation: KRGILTLkYPIEHGI | domain Actin | function: intracellular localization | note: nuclear localization | PMID 19635839
- H73 methylation: TLKYPIEhGIVTNWD | domain Actin | function: protein conformation | note: Methyl-H73 N+-H  interaction with the side chain of R177 which allows the gamma-phosphate to escape | PMID 30760599
- K84 monomethylation: TNWDDMEkIWHHTFY | domain Actin | function: molecular association, regulation | process: cell cycle regulation; cytoskeletal reorganization; cell motility, inhibited | protein binding: MYH10 (disrupted) | PMID 23673617
- S239 phosphorylation: SSSSLEKsYELPDGQ | domain Actin | function: phosphorylation | process: cell motility, induced; cell growth, inhibited; cytoskeletal reorganization | note: inhibits Rac1/Cdc42 phosphorylation | PMID 37648284
- K284 sumoylation: TTFNSIMkCDVDIRK | domain Actin | function: intracellular localization | note: nuclear localization | PMID 19635839
- K326 acetylation: ALAPSTMkIKIIAPP | domain Actin | function: molecular association, regulation | protein binding: TPM1 (disrupted); MYO3B (induced) | note: K328 modulates muscle contraction by disrupting inhibitory tropomysin positioning | PMID 32873710
- K328 acetylation: APSTMKIkIIAPPER | domain Actin | function: molecular association, regulation | protein binding: TPM1 (disrupted); MYO3B (induced) | note: K328 modulates muscle contraction by disrupting inhibitory tropomysin positioning | PMID 32873710
